Type: protein
Organism: Homo sapiens

Targets:
[this protein] up-regulates ATF2 by phosphorylation at Thr73, Ser62. PMID 15105425
[this protein] up-regulates the activity of AURKB by phosphorylation. PMID 29340707
[this protein] stabilizes COIL by phosphorylation at Ser184. PMID 26068304
[this protein] up-regulates the activity of H2AX by phosphorylation at Ser140. PMID 25923214
[this protein] up-regulates JUN by phosphorylation at Ser73, Ser63. PMID 15378002
[this protein] up-regulates the activity of SOX2 by phosphorylation. PMID 27334688
[this protein] up-regulates TP53 by phosphorylation at Thr18. PMID 10951572
[this protein] up-regulates TP53BP1 by phosphorylation. PMID 22621922
[this protein] down-regulates BANF1 by phosphorylation at Ser4, Thr2, Thr3. PMID 16495336, PMID 16371512
[this protein] acts, with unknown effect, on H3C1 by phosphorylation at Ser11. PMID 17938195
[this protein] acts, with unknown effect, on Histone H3 (protein family) by phosphorylation. PMID 17938195

Regulator: VRK1
Identifier: Q99986
Protein name: Serine/threonine-protein kinase VRK1